Left side:
- decanoyl-CoA [decanoyl-CoA(4−)]: CHEBI:61430; formula C31H50N7O17P3S, charge -4; SMILES CCCCCCCCCC(=O)SCCNC(=O)CCNC(=O)[C@H](O)C(C)(C)COP(=O)([O-])OP(=O)([O-])OC[C@H]1O[C@@H](n2cnc3c(N)ncnc32)[C@H](O)[C@@H]1OP(=O)([O-])[O-]
- malonyl-[ACP]: GENERIC:9623; reactive part O-(S-malonylpantetheine-4'-phosphoryl)-L-serine residue (CHEBI:78449)
- H(+) [hydron]: CHEBI:15378; formula H, charge 1; SMILES [H+]
Right side:
- 3-oxododecanoyl-[ACP]: GENERIC:9641; reactive part O-(S-3-oxododecanoylpantetheine-4'-phosphoryl)-L-serine residue (CHEBI:78469)
- CO2 [carbon dioxide]: CHEBI:16526; formula CO2, charge 0; SMILES O=C=O
- CoA [coenzyme A(4−)]: CHEBI:57287; formula C21H32N7O16P3S, charge -4; SMILES CC(C)(COP(=O)([O-])OP(=O)([O-])OC[C@H]1O[C@@H](n2cnc3c(N)ncnc32)[C@H](O)[C@@H]1OP(=O)([O-])[O-])[C@@H](O)C(=O)NCCC(=O)NCCS
Reaction SMILES (left to right): CCCCCCCCCC(=O)SCCNC(=O)CCNC(=O)[C@H](O)C(C)(C)COP(=O)([O-])OP(=O)([O-])OC[C@H]1O[C@@H](N2C=NC3=C(N)N=CN=C32)[C@H](O)[C@@H]1OP(=O)([O-])[O-].*N[C@@H](COP(=O)([O-])OCC(C)(C)[C@@H](O)C(=O)NCCC(=O)NCCSC(=O)CC(=O)[O-])C(*)=O.[H+]>>*N[C@@H](COP(=O)([O-])OCC(C)(C)[C@@H](O)C(=O)NCCC(=O)NCCSC(=O)CC(=O)CCCCCCCCC)C(*)=O.O=C=O.CC(C)(COP(=O)([O-])OP(=O)([O-])OC[C@H]1O[C@@H](N2C=NC3=C2N=CN=C3N)[C@H](O)[C@@H]1OP(=O)([O-])[O-])[C@@H](O)C(=O)NCCC(=O)NCCS
Status: approved, chemically balanced.

Enzymes curated in Swiss-Prot (2 proteins, 2 organisms):
- Mycobacterium tuberculosis (strain ATCC 25618 / H37Rv): fabH, Mycobacterial beta-ketoacyl-[acyl-carrier-protein] synthase III (P9WNG3; physiological direction left-to-right; experimental; PMID:10840036, PMID:16040614)
- Xanthomonas campestris pv. campestris (strain 8004): fabH, Beta-ketoacyl-[acyl-carrier-protein] synthase III (Q4URQ0; physiological direction left-to-right; experimental; PMID:27595587)

Literature: PMID:10840036

These participants make up RHEA:43652: decanoyl-CoA + malonyl-[ACP] + H(+) = 3-oxododecanoyl-[ACP] + CO2 + CoA
